Reaction: H(+) + sn-glycerol 1-phosphate = glycerol 1,2-cyclic phosphate + H2O
Mass and charge balanced.
Compounds:
- H(+) (MNXM1; mnx:PROTON), H, charge 1, SMILES [H+]
- sn-glycerol 1-phosphate (MNXM727062; chebi:57685), C3H7O6P, charge -2, SMILES O=P([O-])([O-])OC[C@@H](O)CO
- glycerol 1,2-cyclic phosphate (MNXM4001; chebi:57831), C3H6O5P, charge -1, SMILES O=P1([O-])OCC(CO)O1
- H2O (WATER; mnx:WATER), H2O, charge 0, SMILES [H]O[H]

The same reaction in each source database:
- ModelSEED: H2O + Glycerol 1,2-cyclic phosphate = H+ + DL-Glyceryl 1-phosphate

Names: Glycerol 1,2-cyclic phosphate 2-glycerophosphohydrolase; R02648; glycerol-1,2-cyclic-phosphate 2-phosphodiesterase
EC numbers: 3.1.4.42 (glycerol-1,2-cyclic-phosphate 2-phosphodiesterase)
Source identifiers: ModelSEED rxn11961
MetaNetX MNXR147733
